CTDSP1 (CTD (carboxy-terminal domain, RNA polymerase II, polypeptide A) small phosphatase 1)
Signalling relations curated in SPIKE. Organism: Homo sapiens.

Interacts with: CDCA3 (IP) [PMID 16189514]; GTF2F1 (IP) [PMID 16189514]; LDB1 (IP) [PMID 16713569]; MBP (IP) [PMID 16713569]